Reaction: L-glutamate 5-semialdehyde (MNXM1093051) + an L-alpha-amino acid (MNXM381) = a 2-oxo acid + L-ornithine (MNXM741175)
Not balanced or not checked.
Compounds:
- L-glutamate 5-semialdehyde (MNXM1093051; chebi:58066), C5H9NO3, charge 0, SMILES [NH3+][C@@H](CCC=O)C(=O)[O-]
- an L-alpha-amino acid (MNXM381; chebi:59869), C2H4NO2*, charge 0, SMILES [*][C@H]([NH3+])C(=O)[O-]
- a 2-oxo acid (named as in the source reaction)
- L-ornithine (MNXM741175; chebi:46911), C5H13N2O2, charge 1, SMILES [NH3+]CCC[C@H]([NH3+])C(=O)[O-]

The same reaction in each source database:
- KEGG: L-Ornithine + 2-Oxo acid <=> L-Glutamate 5-semialdehyde + L-Amino acid

Names: L-ornithine:2-oxo-acid aminotransferase; ornithine aminotransferase
EC numbers: 2.6.1.13 (ornithine aminotransferase)
Source identifiers: KEGG R01343
MetaNetX MNXR147255
